Dcxr (MGI:MGI:1915130)
Organism: Mus musculus
Type: Gene Ontology causal activity model

Annotated activities:
- Dcxr acts causally upstream of or within NADP+ metabolic process [direct assay: PMID 11882650]
- Dcxr acts causally upstream of or within xylulose metabolic process [direct assay: PMID 11882650]
- Dcxr has oxidoreductase activity, acting on CH-OH group of donors [direct assay: PMID 11882650]
- Dcxr has protein binding; input Dcxr [physical interaction: PMID 11882650]
Other statements:
- Dcxr (located in brush border) [direct assay: PMID 11882650]
- Dcxr (located in microvillus) [direct assay: PMID 11882650]